(+)-Thujan-3-one (cpd21490) in ModelSEED biochemistry

formula C10H16O, charge 0, mass 152.0; SMILES CC(C)[C@]12CC(=O)[C@@H](C)[C@@H]1C2; InChIKey USMNOWBWPHYOEA-NRPADANISA-N

Synonyms: (+)-Isothujone; D-3-thujone

KEGG C20260; MetaCyc CPD-13996

Formed in:
- NAD + (+)-Thujan-3-ol <=> NADH + H+ + (+)-Thujan-3-one (rxn16832, EC 1.1.1.323)
- NADP + (+)-Thujan-3-ol <=> NADPH + H+ + (+)-Thujan-3-one (rxn16833, EC 1.1.1.323)
- (+)-Thujan-3-ol + NAD-P-OR-NOP <=> H+ + (+)-Thujan-3-one + NADH-P-OR-NOP (rxn23273, EC 1.1.1.323)